MNXR168243: 16S rRNA (cytidine(1402)-2'-O)-methyltransferase

Reaction: 2'-O-methylcytidine(1402) in 16S rRNA + S-adenosyl-L-homocysteine = cytidine(1402) in 16S rRNA + S-adenosyl-L-methionine
Not balanced or not checked.
Compounds:
- 2'-O-methylcytidine(1402) in 16S rRNA (MNXM1090019; rheaG:10285)
- S-adenosyl-L-homocysteine (MNXM1102167; chebi:57856), C14H20N6O5S, charge 0, SMILES NC1=NC=NC2=C1N=CN2[C@@H]1O[C@H](CSCC[C@H]([NH3+])C(=O)[O-])[C@@H](O)[C@H]1O
- cytidine(1402) in 16S rRNA (MNXM1090020; rheaG:10286)
- S-adenosyl-L-methionine (MNXM1363767; chebi:59789), C15H23N6O5S, charge 1, SMILES C[S+](CC[C@H]([NH3+])C(=O)[O-])C[C@H]1O[C@@H](N2C=NC3=C2N=CN=C3N)[C@H](O)[C@@H]1O
EC numbers: 2.1.1.198 (16S rRNA (cytidine(1402)-2'-O)-methyltransferase)

The same reaction in each source database:
- Rhea 42924: cytidine(1402) in 16S rRNA + S-adenosyl-L-methionine = 2'-O-methylcytidine(1402) in 16S rRNA + S-adenosyl-L-homocysteine + H(+)
